MNXR103470: RE0691

Reaction: 1-pyrroline + H2O = 4-aminobutanal
Mass and charge balanced.
Compounds:
- 1-pyrroline (MNXM1880; chebi:36781), C4H8N, charge 1, SMILES C1=[NH+]CCC1
- H2O (WATER; mnx:WATER), H2O, charge 0, SMILES [H]O[H]
- 4-aminobutanal (MNXM422; chebi:58264), C4H10NO, charge 1, SMILES [NH3+]CCCC=O
EC numbers: 2.6.1.82 (putrescine--2-oxoglutarate transaminase)

The same reaction in each source database:
- BiGG RE0691C (RE0691): H2O H2O + 1-pyrrolinium = 4-Aminobutanal
- MetaCyc RXN-6423: 4-aminobutanal <=> 1-pyrroline + H2O
- Rhea 22588: 4-aminobutanal = 1-pyrroline + H2O
- ModelSEED rxn05118 (R07408): 4-Aminobutanal = H2O + 1-Pyrroline
- ModelSEED rxn30873 (RXN-6423; reac_856): 4-Aminobutanal = H2O + 1-Pyrroline
- VMH HMR_6955: Water + 1-pyrrolinium => 4-Aminobutanal
- VMH RE0691C: 4-Aminobutanal => Water + 1-pyrrolinium
